MNXR195715: 3 hydroxyacyl CoA dehydratase 3 hydroxybutanoyl CoA

Reaction: (3S)-3-hydroxybutanoyl-CoA (MNXM1105912) = (3R)-3-hydroxybutanoyl-CoA (MNXM1364140)
Mass and charge balanced.
Compounds:
- (3S)-3-hydroxybutanoyl-CoA (MNXM1105912; chebi:57316), C25H38N7O18P3S, charge -4, SMILES C[C@H](O)CC(=O)SCCNC(=O)CCNC(=O)[C@H](O)C(C)(C)COP(=O)([O-])OP(=O)([O-])OC[C@H]1O[C@@H](N2C=NC3=C2N=CN=C3N)[C@H](O)[C@@H]1OP(=O)([O-])[O-]
- (3R)-3-hydroxybutanoyl-CoA (MNXM1364140; chebi:57315), C25H38N7O18P3S, charge -4, SMILES C[C@@H](O)CC(=O)SCCNC(=O)CCNC(=O)[C@H](O)C(C)(C)COP(=O)([O-])OP(=O)([O-])OC[C@H]1O[C@@H](N2C=NC3=C2N=CN=C3N)[C@H](O)[C@@H]1OP(=O)([O-])[O-]
EC numbers: 5.1.2.3 (3-hydroxybutyryl-CoA epimerase)

The same reaction in each source database:
- BiGG HBCE (3 hydroxyacyl CoA dehydratase 3 hydroxybutanoyl CoA): (R)-3-Hydroxybutyryl-CoA = (S)-3-Hydroxybutanoyl-CoA
- KEGG R03276 ((S)-3-hydroxybutanoyl-CoA 3-epimerase): (S)-3-Hydroxybutanoyl-CoA <=> (R)-3-Hydroxybutanoyl-CoA
- MetaCyc 5.1.2.3-RXN: (S)-3-hydroxybutanoyl-CoA <=> (3R)-3-hydroxybutanoyl-CoA
- Rhea 21760: (3S)-3-hydroxybutanoyl-CoA = (3R)-3-hydroxybutanoyl-CoA
- ModelSEED rxn02345 ((S)-3-Hydroxybutanoyl-CoA 3-epimerase; R03276): (S)-3-Hydroxybutyryl-CoA = (R)-3-Hydroxybutanoyl-CoA
- VMH 3HBCOAE: (S)-3-hydroxybutanoyl-CoA(4-) => (R)-3-hydroxybutanoyl-CoA(4-)
